Organisms with evidence: Corynebacterium glutamicum ATCC 13032, Bacillus subtilis, Escherichia coli str. K-12 substr. MG1655, Methanocaldococcus jannaschii, Arabidopsis thaliana, Halomonas elongata DSM 2581, Vibrio cholerae, Corynebacterium glutamicum, Bacillus licheniformis, Glycine max
Source: MetaCyc

Reaction steps:
1. L-aspartate + ATP => L-aspartyl-4-phosphate + ADP (EC 2.7.2.4)
   enzyme: aspartokinase [Corynebacterium glutamicum], encoded by lysCβ (Cgl0251)
   enzyme: aspartate kinase I [Bacillus subtilis], encoded by dapG (BSU16760); inhibited by meso-diaminopimelate; located in cytosol
   enzyme: aspartate kinase [Escherichia coli], encoded by thrA (b0002); activated by L-homoserine; inhibited by L-threonine (competitive), L-lysine
   enzyme: aspartate kinase [Methanocaldococcus jannaschii], encoded by MJ0571; cofactors: Mg2+; inhibited by L-threonine (competitive)
   enzyme: aspartate kinase [Escherichia coli], encoded by lysC (b4024); inhibited by L-lysine (allosteric), S-(2-aminoethyl)-L-cysteine, L-leucine; located in cytosol
   enzyme: aspartate kinase [Escherichia coli], encoded by metL (b3940); located in cytosol
   enzyme: aspartate kinase [Arabidopsis thaliana], encoded by AK3 (At3g02020)
   enzyme: aspartate kinase II [Bacillus subtilis], encoded by lysCβ (BSU28470); activated by ammonium, K+; inhibited by L-lysine (noncompetitive)
   enzyme: aspartokinase [Halomonas elongata DSM 2581], encoded by lysC (E1V8H0)
   enzyme: aspartate kinase III [Bacillus subtilis], encoded by yclM (BSU03790); activated by L-threonine (allosteric); inhibited by L-lysine (noncompetitive)
2. L-aspartyl-4-phosphate + NADPH + H+ <=> L-aspartate 4-semialdehyde + phosphate + NADP+ (EC 1.2.1.11)
   enzyme: aspartate-semialdehyde dehydrogenase [Methanocaldococcus jannaschii], encoded by asd (MJ0205)
   enzyme: aspartate semialdehyde dehydrogenase [Arabidopsis thaliana], encoded by AT1G14810 (Q8VYI4)
   enzyme: aspartate-β-semialdehyde dehydrogenase [Vibrio cholerae], encoded by asd (VC_2036)
   enzyme: aspartate-semialdehyde dehydrogenase [Halomonas elongata DSM 2581], encoded by asd (E1VB58); inhibited by formaldehyde
   enzyme: aspartate-semialdehyde dehydrogenase [Escherichia coli], encoded by asd (b3433); inhibited by glutathione, boric acid, 5,5'-dithio-bis-2-nitrobenzoate, ammonium, Na+, L-2-amino-4-oxo-5-chloropentanoate (competitive), K+, iodoacetate (noncompetitive), p-hydroxymercuribenzoate (noncompetitive), tris, N-ethylmaleimide (noncompetitive), L-cystine; located in cytosol
   enzyme: aspartate semialdehyde dehydrogenase [Bacillus subtilis], encoded by asd (BSU16750)
3. pyruvate + L-aspartate 4-semialdehyde => (2S,4S)-4-hydroxy-2,3,4,5-tetrahydrodipicolinate + H2O + H+ (EC 4.3.3.7)
   enzyme: 4-hydroxy-tetrahydrodipicolinate synthase [Corynebacterium glutamicum], encoded by dapA (Cgl1971)
   enzyme: 4-hydroxy-tetrahydrodipicolinate synthase [Bacillus licheniformis], encoded by dapA (Q65JG7)
   enzyme: dihydrodipicolinate synthase [Bacillus subtilis], encoded by dapA (BSU16770); located in cytosol
   enzyme: 4-hydroxy-tetrahydrodipicolinate synthase [Escherichia coli], encoded by dapA (b2478); inhibited by 3-bromopyruvate (competitive), succinate semialdehyde (competitive), 2-oxopimelate (irreversible), dipicolinate (competitive), L-lysine (mixed), hydroxypyruvate, S-(2-aminoethyl)-L-cysteine; located in cytosol
   enzyme: 4-hydroxy-tetrahydrodipicolinate synthase, gene not recorded; inhibited by L-lysine (competitive)
   enzyme: 4-hydroxy-tetrahydrodipicolinate synthase [Glycine max], encoded by DapA; located in plastid
4. (2S,4S)-4-hydroxy-2,3,4,5-tetrahydrodipicolinate + NAD+ => dipicolinate + NADH + H+ + H2O (EC 1.17.1.-)
   enzyme: dipicolinate synthase [Bacillus subtilis], encoded by dpaA (BSU16730) + dpaB (BSU16740)

Genes (14): lysCβ, dapG, thrA, MJ0571, lysC, metL, AK3, yclM, asd, AT1G14810, dapA, DapA, dpaA, dpaB

This is the pathway dipicolinate biosynthesis

Identifier: PWY-8088
Synonyms: dipicolinic acid biosynthesis
Pathway class: Aromatic Compound Biosynthesis
Expected taxonomic range: Bacteria
Key reactions: dipicolinate synthase
